EC 2.7.7.43: N-acylneuraminate cytidylyltransferase (BRENDA) (part 4 of 4)
Reaction: CTP + N-acetylneuraminate = diphosphate + CMP-N-acylneuraminate

Protein in Vibrio cholerae: studied in [Bose 2019]
Natural substrates and products in Vibrio cholerae: CTP + N-acylneuraminate -> diphosphate + CMP-N-acylneuraminate [Bose 2019]; CTP + N-glycolneuraminate -> diphosphate + CMP-N-glycolneuraminate (N-glycolneuraminate is a relatively weaker substrate than N-acylneuraminate) [Bose 2019]; CTP + sialic acid -> CMP-sialic acid + diphosphate [Bose 2019]
Metals and ions in Vibrio cholerae: Mg2+ (required) [Bose 2019]
KM in Vibrio cholerae: 0.08 mM for CTP (at pH 7.5 and 25°C) [Bose 2019]; 0.127 mM for N-acylneuraminate (at pH 7.5 and 25°C) [Bose 2019]; 1.483 mM for N-glycolneuraminate (at pH 7.5 and 25°C) [Bose 2019]
kcat in Vibrio cholerae: 2.21 s-1 for N-glycolneuraminate (at pH 7.5 and 25°C) [Bose 2019]; 3.97 s-1 for CTP (at pH 7.5 and 25°C) [Bose 2019]; 4.46 s-1 for N-acylneuraminate (at pH 7.5 and 25°C) [Bose 2019]
kcat/KM in Vibrio cholerae: 1.5 mM-1 s-1 for N-glycolneuraminate (at pH 7.5 and 25°C) [Bose 2019]; 55.75 mM-1 s-1 for N-acylneuraminate (at pH 7.5 and 25°C) [Bose 2019]
Subunits in Vibrio cholerae: dimer [Bose 2019]
Crystal structure in Vibrio cholerae: apoenzyme, hanging drop vapor diffusion method, using 200 mM calcium acetate, 0.1 M imidazole pH 8.0, 10% (w/v) PEG 8000 [Bose 2019]
Cloning in Vibrio cholerae: expressed in Escherichia coli Rosetta 2 DE3 cells [Bose 2019]
Purification in Vibrio cholerae: affinity chromatography and gel filtration [Bose 2019]
Names used in Vibrio cholerae: CMAS [Bose 2019]; CMP-N-acetylneuraminate synthetase [Bose 2019]; CMP-sialic acid synthetase [Bose 2019]

Protein in Streptococcus sp.: group B, high-producing type Ib strain [Haft 1994]; group B [Haft 1996]
Natural substrates and products in Streptococcus sp.: CTP + N-acylneuraminate -> diphosphate + CMP-N-acylneuraminate (the enzyme is essential in capsular polysaccharide biosynthesis, activates N-acetylneuraminate for transfer to the nascent capsular polysaccharide) [Haft 1994]; CTP + N-acylneuraminate -> diphosphate + CMP-N-acylneuraminate (the enzyme is involved in synthesis of capsular polysaccharide, the recombinant enzyme can function in K1 capsular polysaccharide biosynthesis in Escherichia coli) [Haft 1996]
Substrates and products in Streptococcus sp.: CTP + N-acylneuraminate -> diphosphate + CMP-N-acylneuraminate [Haft 1994, Haft 1996]
Metals and ions in Streptococcus sp.: Ca2+ (no effect) [Haft 1994]; Mg2+ (required) [Haft 1994]; Mg2+ (maximal activity at 20 mM or above) [Haft 1994]
Activators (+) in Streptococcus sp.: dithiothreitol (activates but enzyme is not dependent on) [Haft 1994]
KM in Streptococcus sp.: 1.4 mM for CTP [Haft 1994]; 7.6 mM for N-acetylneuraminate [Haft 1994]
Specific activity in Streptococcus sp.: 0.354 µmol/min/mg [Haft 1994]
pH optimum in Streptococcus sp.: 8.3-9.4 [Haft 1994]
Temperature optimum in Streptococcus sp.: 25-37 °C [Haft 1994]
Temperature range in Streptococcus sp.: 25-42 °C (4°C: activity is undetectable, 25-37°C: maximal activity, 42°C: 12% of maximal activity) [Haft 1994]
Stability in Streptococcus sp.: the enzyme tolerates flash freezing and lyophilization [Haft 1994]
Storage in Streptococcus sp.: -80°C, completely stable for 8 months [Haft 1994]; 4°C, pH 7.6, 83% of the original activity is recovered after 4 weeks [Haft 1994]
Cloning in Streptococcus sp.: expression in Escherichia coli, enzyme can function in K1 capsular polysaccharide biosynthesis in Escherichia coli [Haft 1996]

Protein in Tribolium castaneum: A0A2Z5TXA4 [Di 2017]
Natural substrates and products in Tribolium castaneum: CTP + N-acylneuraminate -> diphosphate + CMP-N-acylneuraminate [Di 2017]
Metals and ions in Tribolium castaneum: Mg2+ (required) [Di 2017]
Function in Tribolium castaneum: evolution (enzyme TcCSS shares a common overall structure with Drosophila melanogaster CSS in terms of evolutionarily conserved motifs and the absence of the C-terminal domain typical to vertebrate CSSs) [Di 2017]
Localisation in Tribolium castaneum: endoplasmic reticulum [Di 2017]; endoplasmic reticulum (the N-terminal hydrophobic regions of TcCSS functions as a signal peptide to render it soluble in the endoplasmic reticulum) [Di 2017]; no localization in the Golgi [Di 2017]; nucleus [Di 2017]
Post-translational modification in Tribolium castaneum: glycoprotein [Di 2017]; glycoprotein (a single potential N-glycosylation site is present at N71 for TcCSS) [Di 2017]
Subunits in Tribolium castaneum: x * 29000, SDS-PAGE [Di 2017]; x * 29000, recombinant TcCSS, SDS-PAGE [Di 2017]
Cloning in Tribolium castaneum: DNA and amino acid sequence determination and analysis, when expressed in mammalian and insect cells, recombinant TcCSS shows in vivo and in vitro CSS activities. In contrast, when expressed in bacteria, it lacks CSS activity because the N-terminal hydrophobic region appears to induce protein aggregation, when expressed in Drosophila S2 cells, TcCSS is predominantly localized in the endoplasmic reticulum, but not in the Golgi. Transient recombinant expression of myc-tagged enzyme in LEC29.Lec32 cells which lack a functional CSS, recombinant expression of His-tagged TcCSS in Escherichia coli [Di 2017]; expressed in Drosophila S2 cells or LEC29.Lec32 cells [Di 2017]
Names used in Tribolium castaneum: CMP-Neu5Ac synthetase [Di 2017]; CMP-Sia synthetase [Di 2017]; CMP-sialic acid synthetase [Di 2017]; CSS [Di 2017]; TcCSS [Di 2017]

Protein in Equus caballus: studied in [Schauer 1973, Haverkamp 1979, Bravo 2003]
Substrates and products in Equus caballus: CTP + N-acylneuraminate -> diphosphate + CMP-N-acylneuraminate [Schauer 1973, Haverkamp 1979, Bravo 2003]; CTP + N-glycolylneuraminate -> diphosphate + CMP-N-glycolylneuraminate [Schauer 1973, Haverkamp 1979, Bravo 2003]; fluoroacetylneuraminate + CTP -> diphosphate + CMP-N-fluoroacetylneuraminate [Schauer 1973]; N-acetyl-4-O-acetylneuraminate + CTP -> diphosphate + CMP-N-acetyl-4-O-acetylneuraminate [Schauer 1973]; N-acetyl-7(8)-O-acetylneuraminate + CTP -> diphosphate + CMP-N-acetyl-7(8)-O-acetylneuraminate [Schauer 1973]; N-chloroacetylneuraminate + CTP -> diphosphate + CMP-N-chloroacetylneuraminate [Schauer 1973]; 4-O-methyl-N-acetylneuraminate + CTP -> CMP-4-O-methyl-N-acetylneuraminate + diphosphate [Haverkamp 1979]
Activators (+) in Equus caballus: 2-mercaptoethanol (20-30 mM, 3fold stimulation with N-acetylneuraminate as substrate, 1.5fold increase in activity with 4-O-methyl-N-acetylneuraminate as substrate) [Haverkamp 1979]
KM in Equus caballus: 1.1 mM for N-acetyl-7(8)-O-acetylneuraminate (37°C, crude enzyme extract) [Schauer 1973]; 1.2 mM for N-acetylneuraminate [Schauer 1973]; 1.2 mM for N-acetyl-4-O-acetylneuraminate (37°C, crude enzyme extract) [Schauer 1973]; 1.3 mM for N-glycolylneuraminate (37°C, crude enzyme extract) [Schauer 1973]; 0.7 mM for N-acetylneuraminate (pH 9, 37°C) [Haverkamp 1979]; 2.5 mM for 4-O-methyl-N-acetylneuraminate (pH 7, 37°C) [Haverkamp 1979]
Source tissue in Equus caballus: submandibular gland [Schauer 1973, Haverkamp 1979]; submaxillary gland [Bravo 2003]
Storage in Equus caballus: -20°C, stable for at least 1 year [Haverkamp 1979]

Protein in Cricetulus griseus: wild-type and glycosylation mutant LEC29.Lec32, the mutation resides in either the structural gene encoding CMP-NeuAc synthetase or in a gene that regulates the prpduction of the active enzyme [Potvin 1995]
Natural substrates and products in Cricetulus griseus: CTP + N-acylneuraminate -> diphosphate + CMP-N-acylneuraminate (the lec32 mutation reduces CMP-NeuAc synthetase activity to undetectable levels and reduces Neu-Ac on glycoproteins and glycolipids by 95%) [Potvin 1995]
Substrates and products in Cricetulus griseus: CTP + N-acylneuraminate -> diphosphate + CMP-N-acylneuraminate [Potvin 1995]
Metals and ions in Cricetulus griseus: Fe2+ (10% of the activation with Mg2+) [Potvin 1995]; Mg2+ (maximal activity at 20 mM) [Potvin 1995]; Mn2+ (10% of the activity with Mg2+) [Potvin 1995]
Inhibitors (-) in Cricetulus griseus: CTP (above 5 mM) [Potvin 1995]; Cu2+ (inhibition in presence of Mg2+) [Potvin 1995]; NEM [Potvin 1995]; Zn2+ (inhibits in presence of Mg2+) [Potvin 1995]
KM in Cricetulus griseus: 0.34 mM for N-acetylneuraminate (pH 9.0, 37°C) [Potvin 1995]; 1.3 mM for CTP (pH 9.0, 37°C) [Potvin 1995]
Source tissue in Cricetulus griseus: CHO cell [Potvin 1995]
pH optimum in Cricetulus griseus: 7 (reaction with Mn2+) [Potvin 1995]; 8.5-9 (activity in presence of Mg2+) [Potvin 1995]
pH range in Cricetulus griseus: 7.5-9.5 (pH 7.5: about 20% of maximal activity, pH 8.0: about 90% of maximal activity, pH 9.5: about 65% of maximal activity) [Potvin 1995]
Temperature optimum in Cricetulus griseus: 37 °C [Potvin 1995]

Protein in Photobacterium leiognathi: studied in [Kajiwara 2011]
Substrates and products in Photobacterium leiognathi: CTP + N-acetylneuraminate -> diphosphate + CMP-N-acetylneuraminate [Kajiwara 2011]; CTP + N-glycolylneuraminate -> diphosphate + CMP-N-glycolylneuraminate [Kajiwara 2011]; no substrates: 6'-thioneuraminate, 6-ketodeoxyoctulosonate [Kajiwara 2011]
Metals and ions in Photobacterium leiognathi: Mg2+ (required, maximum activity above 5 mM) [Kajiwara 2011]; Mn2+ (5% of the activity in presence of Mg2+) [Kajiwara 2011]
Inhibitors (-) in Photobacterium leiognathi: EDTA (complete inhibition) [Kajiwara 2011]
KM in Photobacterium leiognathi: 0.867 mM for N-acetylneuraminate (pH 9.0, 30°C) [Kajiwara 2011]; 1.57 mM for CTP (pH 9.0, 30°C) [Kajiwara 2011]
Specific activity in Photobacterium leiognathi: 0.165 µmol/min/mg (30°C, pH 9.0) [Kajiwara 2011]
Subunits in Photobacterium leiognathi: monomer (1 * 60000, SDS-PAGE) [Kajiwara 2011]
Molecular weight in Photobacterium leiognathi: 55800 Da (gel filtration) [Kajiwara 2011]; 60000 Da (1 * 60000, SDS-PAGE) [Kajiwara 2011]
pH optimum in Photobacterium leiognathi: 9 [Kajiwara 2011]
Temperature optimum in Photobacterium leiognathi: 35 °C [Kajiwara 2011]
pI in Photobacterium leiognathi: 5 (isoelectric focusing) [Kajiwara 2011]

Protein in Mannheimia haemolytica A2: A2 [Bravo 2001]; studied in [Mizanur 2008]
Natural substrates and products in Mannheimia haemolytica A2: CTP + N-acylneuraminate -> diphosphate + CMP-N-acylneuraminate (neuroinvasive and septicaemia-causing pathogens often display a polysialic acid capsule that is involved in invasive behaviour. N-Acetylneuraminate is the basic monomer of polysialic acid. The activated form CMP-N-acylneuraminate is synthesized by N-acylneuraminate cytidylyltransferase) [Bravo 2001]; CTP + N-acylneuraminate -> diphosphate + CMP-N-acylneuraminate [Mizanur 2008]
Substrates and products in Mannheimia haemolytica A2: CTP + N-acylneuraminate -> diphosphate + CMP-N-acylneuraminate [Bravo 2001]; CTP + N-acylneuraminate methyl ester -> diphosphate + CMP-N-acylneuraminate methyl ester [Bravo 2001]; TTP + N-acylneuraminate -> diphosphate + TMP-N-acylneuraminate [Bravo 2001]; UTP + N-acylneuraminate -> diphosphate + UMP-N-acylneuraminate [Bravo 2001]; CDP + N-acetylneuraminate -> phosphate + CMP-N-acetylneuraminate [Mizanur 2008]; CTP + N-glycolylneuraminic acid -> CMP-N-glycolylneuraminate + diphosphate [Mizanur 2008]; TTP + N-glycolylneuraminic acid -> TMP-N-glycolylneuraminate + diphosphate [Mizanur 2008]; UDP + N-acylneuraminate -> phosphate + UMP-N-acetylneuraminate [Mizanur 2008]

Protein in Pasteurella multocida: studied in [Li 2012]
Substrates and products in Pasteurella multocida: CTP + N-acetylneuraminate -> diphosphate + CMP-N-acetylneuraminate [Li 2012]
KM in Pasteurella multocida: 0.14 mM for N-acetylneuraminate (wild-type, pH 8.5, 37°C) [Li 2012]; 0.24 mM for CTP (wild-type, pH 8.5, 37°C) [Li 2012]
kcat in Pasteurella multocida: 4.2 s-1 for N-acetylneuraminate (wild-type, pH 8.5, 37°C) [Li 2012]; 4.6 s-1 for CTP (wild-type, pH 8.5, 37°C) [Li 2012]
kcat/KM in Pasteurella multocida: 19 mM-1 s-1 for CTP (wild-type, pH 8.5, 37°C) [Li 2012]; 30 mM-1 s-1 for N-acetylneuraminate (wild-type, pH 8.5, 37°C) [Li 2012]
pH optimum in Pasteurella multocida: 8.5 [Li 2012]
pH range in Pasteurella multocida: 7.5-9 [Li 2012]
Cloning in Pasteurella multocida: expression in Escherichia coli [Li 2012]
Names used in Pasteurella multocida: CSS [Li 2012]

Protein in Escherichia coli K-235: K-235 [Kittelmann 1995]; studied in [Mizanur 2008]
Natural substrates and products in Escherichia coli K-235: CTP + N-acylneuraminate -> diphosphate + CMP-N-acylneuraminate [Mizanur 2008]
Substrates and products in Escherichia coli K-235: CTP + N-acylneuraminate -> diphosphate + CMP-N-acylneuraminate [Kittelmann 1995]; does not utilize N-glycolylneuraminic acid as a substrate [Mizanur 2008]

Protein in Erinaceidae: studied in [Bravo 2003]
Substrates and products in Erinaceidae: CTP + N-acylneuraminate <=> diphosphate + CMP-N-acylneuraminate (reaction is theoretically reversible, even though the ratio between the velocities in the anabolic and catabolic direction is 1000:1) [Bravo 2003]; UTP + N-acylneuraminate -> diphosphate + UMP-N-acylneuraminate [Bravo 2003]
Source tissue in Erinaceidae: liver [Bravo 2003]; submaxillary gland [Bravo 2003]

Protein in Acetivibrio thermocellus ATCC 27405: ATCC27405 [Mizanur 2007]
Substrates and products in Acetivibrio thermocellus ATCC 27405: CTP + N-acylneuraminate -> diphosphate + CMP-N-acylneuraminate [Mizanur 2007]; CTP + N-glycolylneuraminic acid -> CMP-N-glycolylneuraminate + diphosphate [Mizanur 2007]; N-acetylneuraminic acid + CTP -> CMP-NeuAc + diphosphate (bi-bi catalytic mechanism, enzyme also accepts N-glycolylneuraminic acid (NeuGc) as a substrate) [Mizanur 2007]; N-glycolylneuraminic acid + CTP -> CMP-N-glycolylneuraminate + diphosphate [Mizanur 2007]

Protein in [Haemophilus] ducreyi 35000: studied in [Tullius 1996]
Natural substrates and products in [Haemophilus] ducreyi 35000: CTP + N-acylneuraminate -> diphosphate + CMP-N-acylneuraminate (the enzyme produces CMP-N-acetylneuraminate, the nucleotide sugar donor used by sialyltransferase) [Tullius 1996]
Substrates and products in [Haemophilus] ducreyi 35000: CTP + N-acylneuraminate -> diphosphate + CMP-N-acylneuraminate [Tullius 1996]; CTP + N-glycolylneuraminate -> diphosphate + CMP-N-glycolylneuraminate [Tullius 1996]

Protein in Photobacterium leiognathi JT-SHIZ-145: studied in [Kajiwara 2011]
Substrates and products in Photobacterium leiognathi JT-SHIZ-145: CTP + N-acetylneuraminate -> diphosphate + CMP-N-acetylneuraminate [Kajiwara 2011]; CTP + N-glycolylneuraminate -> diphosphate + CMP-N-glycolylneuraminate [Kajiwara 2011]; no substrates: 6'-thioneuraminate, 6-ketodeoxyoctulosonate [Kajiwara 2011]

Protein in Ovis aries: studied in [Kean 1966]
Substrates and products in Ovis aries: CTP + N-acylneuraminate -> diphosphate + CMP-N-acylneuraminate [Kean 1966]
Source tissue in Ovis aries: submaxillary gland [Kean 1966]

Protein in Streptococcus sp. Ib: group B, high-producing type Ib strain [Haft 1994]
Natural substrates and products in Streptococcus sp. Ib: CTP + N-acylneuraminate -> diphosphate + CMP-N-acylneuraminate (the enzyme is essential in capsular polysaccharide biosynthesis, activates N-acetylneuraminate for transfer to the nascent capsular polysaccharide) [Haft 1994]
Substrates and products in Streptococcus sp. Ib: CTP + N-acylneuraminate -> diphosphate + CMP-N-acylneuraminate [Haft 1994]

Protein in Escherichia coli O18:K1: O18:K1 [Vann 1987]
Substrates and products in Escherichia coli O18:K1: CDP + N-acetylneuraminate -> phosphate + CMP-N-acetylneuraminate [Vann 1987]; CTP + N-acylneuraminate -> diphosphate + CMP-N-acylneuraminate [Vann 1987]

Protein in Neisseria meningitidis 406Y: neuA (P0A0Z8) (406Y) [Karwaski 2002, Gilbert 1997]
Substrates and products in Neisseria meningitidis 406Y: CTP + N-acylneuraminate -> diphosphate + CMP-N-acylneuraminate [Karwaski 2002, Gilbert 1997]; CTP + N-glycolylneuraminate -> diphosphate + CMP-N-glycolylneuraminate [Gilbert 1997]

Protein in Escherichia coli K1: studied in [Liu 2004]
Natural substrates and products in Escherichia coli K1: CTP + N-acylneuraminate -> diphosphate + CMP-N-acylneuraminate (CMP-NeuAc is essential for the formation of capsule polysialylate for strain K1) [Liu 2004]
Substrates and products in Escherichia coli K1: CTP + N-acylneuraminate -> diphosphate + CMP-N-acylneuraminate [Liu 2004]

Protein in Cricetinae: studied in [Bravo 2003]
Substrates and products in Cricetinae: CTP + N-acylneuraminate -> diphosphate + CMP-N-acylneuraminate [Bravo 2003]

Protein in Pasteurella multocida ATCC 15742: studied in [Li 2012]
Substrates and products in Pasteurella multocida ATCC 15742: CTP + N-acetylneuraminate -> diphosphate + CMP-N-acetylneuraminate [Li 2012]

References:
[Kean 1966] Kean, E.L.; Roseman, S. The sialic acids. X. Purification and properties of cytidine 5-monophosphosialic acid synthetase (1966), J. Biol. Chem., 241, 5643-5650.
[Haft 1994] Haft, R.F.; Wessels, M.R. Characterization of CMP-N-acetylneuraminic acid synthetase of group B streptococci (1994), J. Bacteriol., 176, 7372-7374.
[Vann 1987] Vann, W.F.; Silver, R.P.; Abeijon, C.; Chang, K.; Aaronson, W.; Sutton, A.; Finn, C.W.; Lindner, W.; Kotsatos, M. Purification, properties, and genetic location of Escherichia coli cytidine 5-monophosphate N-acetylneuraminic acid synthetase (1987), J. Biol. Chem., 262, 17556-17562.
[Schauer 1973] Schauer, R.; Wember, M. Studies on the substrate specificity of acylneuraminate cytidylyltransferase and sialytransferase of submandibular glands from cow, pig and horse (1973), Hoppe-Seyler's Z. Physiol. Chem., 354, 1405-1414.
[Haverkamp 1979] Haverkamp, J.; Beau, J.M.; Schauer, R. Improved synthesis of CMP-sialates using enzymes from frog liver and equine submandibular gland (1979), Hoppe-Seyler's Z. Physiol. Chem., 360, 159-166.
[Karwaski 2002] Karwaski, M.F.; Wakarchuk, W.W.; Gilbert, M. High-level expression of recombinant Neisseria CMP-sialic acid synthetase in Escherichia coli (2002), Protein Expr. Purif., 25, 237-240.
[Kittelmann 1995] Kittelmann, M.; Klein, T.; Kragl, U.; Wandrey, C.; Ghisalba, O. CMP-N-acetyl neuraminic-acid synthetase from Escherichia coli: fermentative production and application for the preparative synthesis of CMP-neuraminic acid (1995), Appl. Microbiol. Biotechnol., 44, 59-67.
[Haft 1996] Haft, R.F.; Wessels, M.R.; Mebane, M.F.; Conaty, N.; Rubens, C.E. Characterization of cpsF and its product CMP-N-acetylneuraminic acid synthetase, a group B streptococcal enzyme that can function in K1 capsular polysaccharide biosynthesis in Escherichia coli (1996), Mol. Microbiol., 19, 555-563.
[Bravo 2001] Bravo, I.G.; Barrallo, S.; Ferrero, M.A.; Rodriguez-Aparicio, L.B.; Martinez-Blanco, H.; Reglero, A. Kinetic properties of the acylneuraminate cytidylyltransferase from Pasteurella haemolytica A2 (2001), Biochem. J., 358, 585-598.
[Tullius 1996] Tullius, M.V.; Munson, R.S., Jr.; Wang, J.; Gibson, B.W. Purification, cloning, and expression of a cytidine 5'-monophosphate N-acetylneuraminic acid synthetase from Haemophilus ducreyi (1996), J. Biol. Chem., 271, 15373-15380.
[Potvin 1995] Potvin, B.; Raju, T.S.; Stanley, P. Lec32 is a new mutation in Chinese hamster ovary cells that essentially abrogates CMP-N-acetylneuraminic acid synthetase activity (1995), J. Biol. Chem., 270, 30415-30421.
[Gilbert 1997] Gilbert, M.; Watson, D.C.; Wakarchuk, W.W. Purification and characterization of the recombinant CMP-sialic acid synthetase from Neisseria meningitidis (1997), Biotechnol. Lett., 19, 417-420.
[Bravo 2003] Bravo, I.G.; Reglero, A. The cytidylyltransferases family: properties, kinetics, genomic and phylogeny: The cytidylyltransferases family: properties, kinetics, genomic and phylogeny (2003), Recent Res. Devel. Biochem., 4, 223-254.
[Liu 2004] Liu, G.; Jin, C. CMP-N-acetylneuraminic acid synthetase from Escherichia coli K1 is a bifunctional enzyme: identification of minimal catalytic domain for synthetase activity and novel functional domain for platelet-activating factor acetylhydrolase activity (2004), J. Biol. Chem., 279, 17738-17749.
[Mizanur 2007] Mizanur, R.M.; Pohl, N.L. Cloning and characterization of a heat-stable CMP-N-acylneuraminic acid synthetase from Clostridium thermocellum (2007), Appl. Microbiol. Biotechnol., 76, 827-834.
[Mizanur 2008] Mizanur, R.M.; Pohl, N.L. Bacterial CMP-sialic acid synthetases: production, properties, and applications (2008), Appl. Microbiol. Biotechnol., 80, 757-765.
[Li 2012] Li, Y.; Yu, H.; Cao, H.; Muthana, S.; Chen, X. Pasteurella multocida CMP-sialic acid synthetase and mutants of Neisseria meningitidis CMP-sialic acid synthetase with improved substrate promiscuity (2012), Appl. Microbiol. Biotechnol., 93, 2411-2423.
[Kajiwara 2011] Kajiwara, H.; Mine, T.; Miyazaki, T.; Yamamoto, T. A CMP-N-acetylneuraminic acid synthetase purified from a marine bacterium, Photobacterium leiognathi JT-SHIZ-145 (2011), Biosci. Biotechnol. Biochem., 75, 47-53.
[Bose 2019] Bose, S.; Purkait, D.; Joseph, D.; Nayak, V.; Subramanian, R. Structural and functional characterization of CMP-N-acetylneuraminate synthetase from Vibrio cholerae (2019), Acta Crystallogr. Sect. D, 75, 564-577 .
[Di 2017] Di, W.; Fujita, A.; Hamaguchi, K.; Delannoy, P.; Sato, C.; Kitajima, K. Diverse subcellular localizations of the insect CMP-sialic acid synthetases (2017), Glycobiology, 27, 329-341 .